Glycolysis in Nocardioides sp. (strain ATCC BAA-499 / JS614)

Class: Carbohydrate degradation

Sub-pathway: pyruvate from D-glyceraldehyde 3-phosphate
Step 3 of 5: 2,3-bisphosphoglycerate-dependent phosphoglycerate mutase, gene gpmA (Noca_4043), UniProt A1SP05, EC 5.4.2.11
  (2R)-2-phosphoglycerate = (2R)-3-phosphoglycerate [RHEA:15901]
  Evidence for the pathway: by sequence model
Step 4 of 5: Enolase, gene eno (Noca_0928), UniProt A1SF66, EC 4.2.1.11
  (2R)-2-phosphoglycerate = phosphoenolpyruvate + H2O [RHEA:10164]
  Cofactors: Mg(2+)
  Location: Cytoplasm. Secreted. Cell surface
  Function: Catalyzes the reversible conversion of 2-phosphoglycerate (2-PG) into phosphoenolpyruvate (PEP). It is essential for the degradation of carbohydrates via glycolysis.
  Evidence for the pathway: by sequence model
